A human disease entry

Genes:
- LIPT1 (lipoyltransferase 1)

Pathways:
- Lipoic acid metabolism (hsa00785)

Networks:
- Lipoic acid metabolism (nt06032)

The disease described above: Lipoyltransferase 1 deficiency
KEGG disease H02643
Category: Inherited metabolic disorder

Lipoyltransferase 1 deficiency (LIPT1D) is a fatal disease associated with encephalopathy and pulmonary hypertension. Mutations in LIPT1 gene cause this disease. LIPT1 encodes a mitochondrial lipoyltransferase which is thought to catalyze the attachment of lipoic acid on pyruvate dehydrogenase and alpha-ketoglutarate dehydrogenase.

Classification:
- Human diseases in ICD-11 classification > 05 Endocrine, nutritional or metabolic diseases > Metabolic disorders > Inborn errors of metabolism > 5C53  Inborn errors of energy metabolism
- Pathway-based classification of diseases > Cofactor/vitamin metabolism > nt06032  Lipoic acid metabolism

Cross-references:
- ICD-11: 5C53.Y
- OMIM: 616299

References:
- Soreze Y et al. Mutations in human lipoyltransferase gene LIPT1 cause a Leigh disease with secondary deficiency for pyruvate and alpha-ketoglutarate dehydrogenase. Orphanet J Rare Dis 8:192 (2013) doi:10.1186/1750-1172-8-192
- Tort F et al. Mutations in the lipoyltransferase LIPT1 gene cause a fatal disease associated with a specific lipoylation defect of the 2-ketoacid dehydrogenase complexes. Hum Mol Genet 23:1907-15 (2014) doi:10.1093/hmg/ddt585
